Pathway figure: High concentrations of photofrin-derived singlet oxygen triggers the generation of cell-derived singlet oxygen, catalase inactivation and intercellular ROS-dependent apoptosis signaling through the NO/peroxynitrite and HOCl signaling pathway
Paper: Singlet oxygen treatment of tumor cells triggers extracellular singlet oxygen generation, catalase inactivation and reactivation of intercellular apoptosis-inducing signaling. Michaela Riethmüller, et al. Redox Biol. 2015 Dec;6:157-168. PMC4532730, F8
Automatic matches of the figure's words to Homo sapiens gene names (unchecked): LPO, CAT, NOX1
Automatic matches of the figure's words to Mus musculus gene names (unchecked): ci, oh, Lpo, Cat, Nox1

Caption: High concentrations of photofrin-derived singlet oxygen triggers the generation of cell-derived singlet oxygen, catalase inactivation and intercellular ROS-dependent apoptosis signaling through the NO/peroxynitrite and HOCl signaling pathway. (A) Tumor cells have activated NOX1 that generates extracellular superoxide anions (#1). The resultant H2O2 (#2) is decomposed by membrane-associated catalase and thus HOCl signaling is prevented. NO synthase (NOS) generates NO (#3) which is either oxidated by membrane-associated catalase (#4) or reacts with superoxide anions and forms peroxynitrite (#5) that is decomposed by catalase. Oxidation of NO and decomposition of peroxynitrite by catalase prevent NO/peroxynitrite signaling. (B) Singlet oxygen derived from high concentrations of illuminated photofrin (#1) inactivates a substantial number of catalase molecules on the surface of the tumor cell (#2). Thus, H2O2 and peroxynitrite are not decomposed locally and form singlet oxygen (#3) which inactivates further catalase molecules (#4). (C) As a result of (B), the surface of the tumor cell carries a sufficiently high number of inactivated catalase molecules (#2) besides residual active catalase (#1). As a consequence, superoxide anions derived from NOX1 (#3) dismutate and form H2O2 (#4) that is no longer decomposed by catalase and drives peroxidase (POD)-catalyzed HOCl synthesis (#5). HOCl reacts with superoxide anions (#6), thereby generating hydroxyl radicals that cause lipid peroxidation (#7) and subsequent apoptosis induction through the mitochondrial pathway of apoptosis. NO synthase (NOS) generates NO (#8) that is not oxidated by inactived catalase (#9) and forms peroxynitrite after its reaction with superoxide anions (#10). As peroxynitrite is not decomposed, protonation of peroxynitrite results in the formation peroxynitrous acid (#11) that generates NO2 and hydroxyl radicals that cause lipid peroxidation (LPO) and apoptosis induction (#12).
